Pathway figure: Deubiquitinases in breast cancer
Paper: The role of deubiquitinases in breast cancer. Zhenna Xiao, et al. Cancer Metastasis Rev. ;35(4):589-600. PMC5215973, F2
Candidate Homo sapiens genes, from OCR of the figure and alias matching: USP7, USP10, MDM2, USP15, SMAD2, SMAD4, ATG7, ATG10, BAX, DDB2, GADD45A, MLH1, USP9X, USP2, FANCC, FAS, POLK, CYLD, USP25, GSK3B, APC, CTNNB1, RELA, TRIM33, USP48

Caption: (A) TGFβ pathway. (B) Mdm2-p53 pathway. (C) NF-κB pathway. (D) Wnt pathway.
